Citric Acid Cycle in Escherichia coli O127:H6 str. E2348/69
Subsystem of iE2348C_1286, a genome-scale metabolic model of Escherichia coli O127:H6 str. E2348/69. It holds 14 reactions and 21 genes.

1. Fumarase (FUM), EC 4.2.1.2
   Fumarate + H2O <=> L-Malate  (cytosol)
   Genes: E2348C_RS09080 or E2348C_RS09075

2. Malate dehydrogenase (MDH), EC 1.1.1.37, 1.1.1.299
   L-Malate + NAD+ <=> H+ + NADH + Oxaloacetate  (cytosol)
   Genes: E2348C_RS18805

3. Citrate synthase (CS), EC 2.3.3.16, 2.3.3.1, 2.3.3.3
   Acetyl-CoA + H2O + Oxaloacetate => Citrate + CoA + H+  (cytosol)
   Genes: E2348C_RS03180

4. Aconitase (half-reaction A, Citrate hydro-lyase) (ACONTa), EC 4.2.1.3
   Citrate <=> Cis-Aconitate + H2O  (cytosol)
   Genes: E2348C_RS00625 or E2348C_RS07810

5. Aconitase (half-reaction B, Isocitrate hydro-lyase) (ACONTb), EC 4.2.1.3
   Cis-Aconitate + H2O <=> Isocitrate  (cytosol)
   Genes: E2348C_RS00625 or E2348C_RS07810

6. Isocitrate dehydrogenase (NADP) (ICDHyr), EC 1.1.1.42
   Isocitrate + NADP+ <=> 2-Oxoglutarate + CO2 + NADPH  (cytosol)
   Genes: E2348C_RS06795

7. 2-Oxogluterate dehydrogenase (AKGDH), EC 1.2.1.52, 2.3.1.61, 1.8.1.4, 1.2.4.2
   2-Oxoglutarate + CoA + NAD+ => CO2 + NADH + Succinyl-CoA  (cytosol)
   Genes: E2348C_RS00615 and E2348C_RS03215 and E2348C_RS03220

8. Succinyl-CoA synthetase (ADP-forming) (SUCOAS), EC 6.2.1.5
   ATP + CoA + Succinate <=> ADP + Phosphate + Succinyl-CoA  (cytosol)
   Genes: E2348C_RS03225 and E2348C_RS03230

9. Citrate lyase (CITL), EC 4.1.3.6
   Citrate => Acetate + Oxaloacetate  (cytosol)
   Genes: (E2348C_RS02710 and E2348C_RS02715 and E2348C_RS02720) and citX [E2348C_RS02705]

10. Malate oxidase (MOX), EC 1.1.5.4
   L-Malate + O2 <=> Hydrogen peroxide + Oxaloacetate  (cytosol)

11. Malate dehydrogenase (ubiquinone 8 as acceptor) (MDH2)
   L-Malate + Ubiquinone-8 => Oxaloacetate + Ubiquinol-8  (cytosol)
   Genes: E2348C_RS12625

12. Malate dehydrogenase (menaquinone 8 as acceptor) (MDH3)
   L-Malate + Menaquinone 8 => Menaquinol 8 + Oxaloacetate  (cytosol)
   Genes: E2348C_RS12625

13. Fumarate reductase (FRD2)
   Fumarate + Menaquinol 8 => Menaquinone 8 + Succinate  (cytosol)
   Genes: E2348C_RS24110 and E2348C_RS24115 and E2348C_RS24120 and E2348C_RS24125

14. Fumarate reductase (FRD3), EC 1.3.99.1
   2-Demethylmenaquinol 8 + Fumarate => 2-Demethylmenaquinone 8 + Succinate  (cytosol)
   Genes: E2348C_RS24110 and E2348C_RS24115 and E2348C_RS24120 and E2348C_RS24125

Genes: E2348C_RS00625, E2348C_RS07810, E2348C_RS00615, E2348C_RS03215, E2348C_RS03220, E2348C_RS03180, E2348C_RS02710, E2348C_RS02715, E2348C_RS02720, citX, E2348C_RS24110, E2348C_RS24115, E2348C_RS24120, E2348C_RS24125, E2348C_RS09080, E2348C_RS09075, E2348C_RS06795, E2348C_RS18805, E2348C_RS12625, E2348C_RS03225, E2348C_RS03230